# (+)-7-Isojasmonic acid CoA + H2O <=> CoA + (+)-7-Isojasmonic acid
KEGG reaction R07902

## Equation
(+)-7-Isojasmonic acid CoA + H2O <=> CoA + (+)-7-Isojasmonic acid

## Compounds
  H2O (C00001, H2O)
  CoA (C00010, C21H36N7O16P3S)
  (+)-7-Isojasmonic acid (C16317, C12H18O3)
  (+)-7-Isojasmonic acid CoA (C16339, C33H52N7O18P3S)

## Substrate-product pairs
  CoA / (+)-7-Isojasmonic acid CoA (RC00004)
  (+)-7-Isojasmonic acid / (+)-7-Isojasmonic acid CoA (RC00014)

## Pathways
  alpha-Linolenic acid metabolism (map00592)
  Metabolic pathways (map01100)
  Biosynthesis of secondary metabolites (map01110)

## Modules
  Jasmonic acid biosynthesis (M00113)

## Enzymes
  (EC 3.2.1.-)
